TSHR
Organism: Homo sapiens
Identifier: P16473
Protein name: Thyrotropin receptor

Regulation collected from pathway and interaction resources:
- TSHB (Thyrotropin subunit beta) activates TSHR [CellCall, CellChatDB, CellPhoneDB, CellTalkDB, Fantom5, Guide2Pharma, HINT, HPMR, HPRD, KEGG-MEDICUS, NetPath, Ramilowski2015, Reactome, SIGNOR, STRING, Wang, connectomeDB2020, iTALK, scConnect; PMID 15571461, 2558651, 35940204, 35940205, 26, 20181794, 12045258]
- CGA (Glycoprotein hormones alpha chain) activates TSHR [CellCall, CellChatDB, CellTalkDB, Fantom5, Guide2Pharma, HINT, HPMR, KEGG, NetPath, Ramilowski2015, Reactome, SIGNOR, STRING, Wang, iTALK; PMID 35940204, 35940205, 15571461, 20181794, 12045258]
- GNAS (Neuroendocrine secretory protein 55) acts on TSHR [CellTalkDB, Cellinker, EMBRACE, Fantom5, HINT, HPRD, NetPath, Ramilowski2015, connectomeDB2020, iTALK; PMID 9525885, 35940204, 35940205, 17891229]
- GNAS (Protein ALEX) acts on TSHR [CellTalkDB, Cellinker, EMBRACE, Fantom5, HINT, HPRD, NetPath, Ramilowski2015, connectomeDB2020, iTALK; PMID 9525885, 35940204, 35940205, 17891229]
- GNAS (Guanine nucleotide-binding protein G(s) subunit alpha isoforms short) acts on TSHR [CellTalkDB, Cellinker, EMBRACE, Fantom5, HINT, HPRD, NetPath, Ramilowski2015, connectomeDB2020, iTALK; PMID 9525885, 35940204, 35940205, 17891229]
- GNAS (Guanine nucleotide-binding protein G(s) subunit alpha isoforms XLas) acts on TSHR [CellTalkDB, Cellinker, EMBRACE, Fantom5, HINT, HPRD, NetPath, Ramilowski2015, connectomeDB2020, iTALK; PMID 9525885, 35940204, 35940205, 17891229]
- CALR (Calreticulin) acts on TSHR [CellTalkDB, EMBRACE, Fantom5, HPRD, NetPath, Ramilowski2015, SPIKE, connectomeDB2020, iTALK; PMID 12383251, 16189514]
- CGA+TSHB complex activates TSHR [CellChatDB, CellPhoneDB, SIGNOR; PMID 12045259, 25905363]
- GNAI2 (Guanine nucleotide-binding protein G(i) subunit alpha-2) acts on TSHR [CellTalkDB, Cellinker, EMBRACE, Fantom5, HPRD, NetPath, Ramilowski2015, connectomeDB2020, iTALK; PMID 8552586, 17891229]
- ADCYAP1 (Pituitary adenylate cyclase-activating polypeptide) acts on TSHR [CellCall, CellTalkDB, Reactome; PMID 32196115]
- ADM (Pro-adrenomedullin) acts on TSHR [CellTalkDB, Reactome; PMID 32196115]
- ADM2 (Protein ADM2) acts on TSHR [CellTalkDB, Reactome; PMID 32196115]
- AVP (Vasopressin-neurophysin 2-copeptin) acts on TSHR [CellTalkDB, Reactome; PMID 32196115]
- CALCA (Calcitonin) acts on TSHR [CellTalkDB, Reactome; PMID 32196115]
- CALCA (Calcitonin gene-related peptide 1) acts on TSHR [CellTalkDB, Reactome; PMID 32196115]
- CALCB (Calcitonin gene-related peptide 2) acts on TSHR [CellTalkDB, Reactome; PMID 32196115]
- CRH (Corticotropin-releasing hormone) acts on TSHR [CellTalkDB, Reactome; PMID 32196115]
- FN1 (Fibronectin) acts on TSHR [CellTalkDB, Cellinker, EMBRACE, Fantom5, HPRD, Ramilowski2015, connectomeDB2020, iTALK; PMID 11981027]
- FSHB (Follitropin subunit beta) acts on TSHR [CellCall, CellTalkDB, Reactome; PMID 32196115]
- GCG (Pro-glucagon) acts on TSHR [CellCall, CellTalkDB, Reactome; PMID 32196115]
- GHRH (Somatoliberin) acts on TSHR [CellTalkDB, Reactome; PMID 32196115]
- GIP (Gastric inhibitory polypeptide) acts on TSHR [CellCall, CellTalkDB, Reactome; PMID 32196115]
- GPHA2 (Glycoprotein hormone alpha-2) activates TSHR [CellTalkDB, Fantom5, HPMR, Ramilowski2015, SIGNOR, Wang, connectomeDB2020, iTALK; PMID 12045258]
- GPHA2+GPHB5 complex acts on TSHR [CellChatDB, CellPhoneDB; PMID 12045258]
- GPHB5 (Glycoprotein hormone beta-5) activates TSHR [KEGG, Wang, connectomeDB2020; PMID 16210345]
- IAPP (Islet amyloid polypeptide) acts on TSHR [CellTalkDB, Reactome; PMID 32196115]
- INSL3 (Insulin-like 3) acts on TSHR [CellTalkDB, Reactome; PMID 32196115]
- JAK1 (Tyrosine-protein kinase JAK1) acts on TSHR [HPRD, NetPath, PhosphoPoint; PMID 10809230]
- JAK2 (Tyrosine-protein kinase JAK2) acts on TSHR [HPRD, NetPath, PhosphoPoint; PMID 10809230]
- LHB (Lutropin subunit beta) acts on TSHR [CellTalkDB, Reactome; PMID 32196115]
- NPS (Neuropeptide S) acts on TSHR [CellTalkDB, Reactome; PMID 32196115]
- POMC (Pro-opiomelanocortin) acts on TSHR [CellCall, CellTalkDB, Reactome; PMID 32196115]
- PTH (Parathyroid hormone) acts on TSHR [CellTalkDB, Reactome; PMID 32196115]
- PTH2 (Tuberoinfundibular peptide of 39 residues) acts on TSHR [CellTalkDB, Reactome; PMID 32196115]
- PTHLH (Parathyroid hormone-related protein) acts on TSHR [CellTalkDB, Reactome; PMID 32196115]
- RLN2 (Prorelaxin H2) acts on TSHR [CellTalkDB, Reactome; PMID 32196115]
- RLN3 (Relaxin-3) acts on TSHR [CellTalkDB, Reactome; PMID 32196115]
- SCT (Secretin) acts on TSHR [CellTalkDB, Reactome; PMID 32196115]
- VIP (VIP peptides) acts on TSHR [CellCall, CellTalkDB, Reactome; PMID 32196115]
- Signalling regulators without a cited paper, each activates (majority of sources) or inhibits TSHR: IGHV4-38-2, IGHV4-39 [KEGG]
- Signalling regulators without a cited paper, each activates TSHR: IL6 [Wang]
- TTF1 (Transcription termination factor 1) induces transcription of TSHR [ExTRI, NTNU.Curated; PMID 10807057, 15929662, 7565801, 7654187, 7997232, 8145764, 8813723]
- PAX8 (Paired box protein Pax-8) represses transcription of TSHR [ARACNe-GTEx, ExTRI, TRRUST, DoRothEA confidence A; PMID 15929662, 17614769]
- FOXP3 (Forkhead box protein P3) regulates transcription of TSHR [HTRIdb; PMID 20554955]
- PPARG (Peroxisome proliferator-activated receptor gamma) represses transcription of TSHR [JASPAR, TRRUST, DoRothEA confidence A; PMID 17614769]
- Binding partners, no direction known: CANX [HPRD, NetPath, SPIKE; PMID 12383251, 16189514]; GNA11 [HPRD, NetPath; PMID 8552586, 17891229]; GNA12 [HPRD, NetPath, SPIKE; PMID 8552586, 16189514]; GNA13 [HPRD, NetPath, SPIKE; PMID 8552586, 17891229, 16189514]; GNAI1 [HPRD, NetPath; PMID 8552586, 17891229]; GNAI3 [HPRD, NetPath; PMID 8552586, 17891229]; GNAO1 [HPRD, NetPath; PMID 8552586, 17891229]; HSPA5 [BioGRID, HINT, HPRD, NetPath; PMID 12383251, 33961781]; PIK3R1 [HPRD, InnateDB, NetPath; PMID 12668683]; STAT3 [HPRD, NetPath, SPIKE; PMID 10809230, 16189514]; TSHR [HPRD, NetPath; PMID 15889138, 10809230, 12383251, 12668683, 15775968, 17891229, 18768899, 19299442, 19466745, 20181794, 8552586]

Intercellular roles and location: adhesion, cell adhesion, cell surface, cell surface ligand, extracellular, matrix adhesion, plasma membrane, plasma membrane transmembrane, receptor, transmembrane
SIGNOR pathways: Thyroid Hormone Metabolism
NetPath pathways: Thyroid-stimulating hormone (TSH)